LINC01405 (Homo sapiens): relations recorded in Comparative Toxicogenomics Database
This database curates links between chemicals and genes. Its gene-to-gene pairs are inferred by rule, often only because both genes are linked to the same chemical, so the cited papers may not show a direct effect.

LINC01405 has its expression controlled by NOG [PMID 27188386].
LINC01405 is affected by belinostat [PMID 26272509]; dorsomorphin [PMID 27188386]; entinostat [PMID 26272509, 27188386]; mercury dibromide [PMID 27188386]; methylmercury chloride [PMID 28001369]; panobinostat [PMID 26272509, 27188386]; phenylmercury acetate [PMID 26272509, 27188386]; trichostatin A [PMID 26272509, 27188386]; triclosan [PMID 30510588]; valproic acid [PMID 26272509, 27188386, 28001369].